3-nitrotyrosine
Homo sapiens, Comparative Toxicogenomics Database, MeSH C002744

Interactions in context:
- [Asbestos, Crocidolite co-treated with IL1B protein] results in increased abundance of 3-nitrotyrosine (PMID 9698594)
- [Asbestos, Serpentine co-treated with IL1B protein] results in increased abundance of 3-nitrotyrosine (PMID 9698594)
- 3-nitrotyrosine inhibits the reaction [IYD protein results in increased metabolism of Monoiodotyrosine] (PMID 33352258)

Effects on cell and tissue processes:
- [[tetramethylpyrazine co-treated with evodiamine] results in increased detection of oxidative stress] which results in increased abundance of 3-nitrotyrosine, in Endometrium, Stromal Cells (PMID 39486648)
- [9,10-phenanthrenequinone affects peptidyl-tyrosine modification] which results in increased abundance of 3-nitrotyrosine, in Brain, Microvessels, Endothelial Cells (PMID 34391839)
- [Glucose results in increased peptidyl-tyrosine modification] which results in increased abundance of 3-nitrotyrosine, in Human Umbilical Vein Endothelial Cells (PMID 15304054)
- [linsidomine affects peptidyl-tyrosine modification] which results in increased abundance of 3-nitrotyrosine, in Brain, Microvessels, Endothelial Cells (PMID 34391839)
- N-(oxo-5,6-dihydrophenanthridin-2-yl)-N,N-dimethylacetamide hydrochloride inhibits the reaction [[Glucose results in increased peptidyl-tyrosine modification] which results in increased abundance of 3-nitrotyrosine], in Human Umbilical Vein Endothelial Cells (PMID 15304054)
- PARK7 protein inhibits the reaction [[Rotenone affects protein nitrosylation] which results in increased abundance of 3-nitrotyrosine], in Substantia Nigra, Dopaminergic Neurons (PMID 29649621)
- [1,6-diaminohexane binds to TEMPO] inhibits the reaction [[MPO protein results in increased reactive nitrogen species metabolic process] which results in increased abundance of 3-nitrotyrosine], in Cell-Free System (PMID 34085520)
- 4-amino-TEMPO inhibits the reaction [[MPO protein results in increased reactive nitrogen species metabolic process] which results in increased abundance of 3-nitrotyrosine], in Cell-Free System (PMID 34085520)
- [bisphenol A affects reactive nitrogen species metabolic process] which results in increased abundance of 3-nitrotyrosine, in Hep G2 Cells (PMID 36336871)
- [Cadaverine binds to TEMPO] inhibits the reaction [[MPO protein results in increased reactive nitrogen species metabolic process] which results in increased abundance of 3-nitrotyrosine], in Cell-Free System (PMID 34085520)
- [ethylenediamine binds to TEMPO] inhibits the reaction [[MPO protein results in increased reactive nitrogen species metabolic process] which results in increased abundance of 3-nitrotyrosine], in Cell-Free System (PMID 34085520)
- [MPO protein results in increased reactive nitrogen species metabolic process] which results in increased abundance of 3-nitrotyrosine, in Cell-Free System (PMID 34085520)
- [perfluorooctanoic acid affects reactive nitrogen species metabolic process] which results in increased abundance of 3-nitrotyrosine, in Hep G2 Cells (PMID 36336871)
- [Prilocaine affects reactive nitrogen species metabolic process] which results in increased abundance of 3-nitrotyrosine, in Retinal Pigment Epithelium, Cell Line (PMID 37561044)
- [Putrescine binds to TEMPO] inhibits the reaction [[MPO protein results in increased reactive nitrogen species metabolic process] which results in increased abundance of 3-nitrotyrosine], in Cell-Free System (PMID 34085520)
- [Spermine binds to TEMPO] inhibits the reaction [[MPO protein results in increased reactive nitrogen species metabolic process] which results in increased abundance of 3-nitrotyrosine], in Cell-Free System (PMID 34085520)
- tempo carboxylic acid inhibits the reaction [[MPO protein results in increased reactive nitrogen species metabolic process] which results in increased abundance of 3-nitrotyrosine], in Cell-Free System (PMID 34085520)
- TEMPOL-H inhibits the reaction [[MPO protein results in increased reactive nitrogen species metabolic process] which results in increased abundance of 3-nitrotyrosine], in Cell-Free System (PMID 34085520)
- [trimethylenediamine binds to TEMPO] inhibits the reaction [[MPO protein results in increased reactive nitrogen species metabolic process] which results in increased abundance of 3-nitrotyrosine], in Cell-Free System (PMID 34085520)
